MNXR195700: 3-oxoadipate:NAD+ oxidoreductase

Reaction: NADH (MNXM10) + Maleylacetate (MNXM1363850) + H(+) (MNXM1) = 3-oxoadipate (MNXM716) + NAD(+) (MNXM8)
Mass and charge balanced.
Compounds:
- NADH (MNXM10; chebi:57945), C21H27N7O14P2, charge -2, SMILES NC(=O)C1=CN([C@@H]2O[C@H](COP(=O)([O-])OP(=O)([O-])OC[C@H]3O[C@@H](N4C=NC5=C4N=CN=C5N)[C@H](O)[C@@H]3O)[C@@H](O)[C@H]2O)C=CC1
- Maleylacetate (MNXM1363850; seedM:cpd01498), C6H4O5, charge -2, SMILES O=C([O-])/C=C\C(=O)CC(=O)[O-]
- H(+) (MNXM1; mnx:PROTON), H, charge 1, SMILES [H+]
- 3-oxoadipate (MNXM716; chebi:15775), C6H6O5, charge -2, SMILES O=C([O-])CCC(=O)CC(=O)[O-]
- NAD(+) (MNXM8; chebi:57540), C21H26N7O14P2, charge -1, SMILES NC(=O)C1=CC=C[N+]([C@@H]2O[C@H](COP(=O)([O-])OP(=O)([O-])OC[C@H]3O[C@@H](N4C=NC5=C4N=CN=C5N)[C@H](O)[C@@H]3O)[C@@H](O)[C@H]2O)=C1
EC numbers: 1.3.1.32 (maleylacetate reductase)

The same reaction in each source database:
- ModelSEED rxn02141 (3-oxoadipate:NAD+ oxidoreductase; 3-oxoadipate:NAD(P)+ oxidoreductase; R02988; maleolylacetate reductase; maleylacetate reductase): NAD + 3-Oxoadipate = NADH + H+ + Maleylacetate
